EC 2.7.7.7: DNA-directed DNA polymerase (BRENDA) (part 6 of 26)
Reaction: a 2'-deoxyribonucleoside 5'-triphosphate + DNAn = diphosphate + DNAn+1
Variants in Saccharolobus solfataricus: R332A (mutant enzyme displays a higher affinity (lower KD,dCTP) for dCTP when bound to the unmodified DNA compared with the KD,dCTP measured for mutant-catalyzed incorporation of dCTP opposite 8-oxoG. Wild-type enzyme shows a greater affinity for dCTP opposite to 8-oxoG-modified DNA. The catalytic efficiency of the mutant is 23fold higher at incorporation of C opposite G and 1.2fold lower than wild-type enzyme in dCTP incorporation opposite 8-oxoG) [Eoff 2007c]; R332E (mutant enzyme retains fidelity against bypass of 7,8-dihydro-8-oxodeoxyguanosine (8-oxoG) that is similar to wild enzyme. A crystal structure of the mutant and 8-oxoG:C pair reveals water-mediated hydrogen bonds between Glu332 and the O-8 atom of 8-oxoG. The kpol (forward rate of polymerization) value for dCTP incorporation opposite G is 4.8fold higher than for wild-type enzyme. The kpol (forward rates of polymerization) value for dCTP incorporation opposite 8-oxoG is 3.5fold higher than wild-type enzyme insertion of dCTP opposite 8-oxoG. The catalytic efficiency of the Glu332 mutant is 2.3fold greater than wild-type Dpo4 for dCTP incorporation opposite G but 1.7fold less efficient than wild-type Dpo4 for incorporation opposite 8-oxoG) [Eoff 2007c]; T239W (the frameshift deletion is selective for purines and involves normal conformational change followed by slow phosphodiester bond formation) [Zhang 2009d]; T239W (the mutant enzyme is used to analyze conformational changes associated with the addition of dCTP opposite N2-alkylG adducts) [Zhang 2010b]; F12A (mutant ribonucleoside triphosphates almost as efficiently as deoxyribonucleoside triphosphates, and, unlike analogous mutants in other polymerase families, shows no barrier to adding multiple ribonucleotides, suggesting that Dbh can readily accommodate a DNA/RNA duplex product) [DeLucia 2003]; F12A (GTP incorporation by the wild-type enzyme is about 1000fold slower than dGTP incorporation. The rate of GTP incorporation by the mutant enzyme F12A Dbh is 2-3fold slower than incorporation of dGTP. When making a deletion error, ribonucleotide discrimination by wild-type and F12A Dbh is the same as in normal DNA synthesis) [DeLucia 2003]; F12A (no detectable incorporation of ribonucleotide triphosphate is observed with the wild-type enzyme, the mutant form F12A efficiently incorporates and extends ribonucleotide triphosphate, even in the absence of Mn2+ ions) [Shimizu 2003]; generaion of chimeras of Sulfolobus solfataricus DNA polymerase Dpo4 and Sulfolobus acidocaldarius DNA polymerase Dbh in which their little finger domains have been interchanged. Interestingly, by replacing the little finger domain of Dbh with that of Dpo4, the enzymatic properties of the chimeric enzyme are more Dpo4-like in that the enzyme is more processive, can bypass an abasic site and a thymine-thymine cyclobutane pyrimidine dimer, and predominantly makes base pair substitutions when replicating undamaged DNA. The converse is true for the Dpo4-LF-Dbh chimera, which is more Dbh-like in its processivity and ability to bypass DNA adducts and generate single-base deletion errors. The unique but variable little finger domain of Y-family polymerases plays a major role in determining the enzymatic and biological properties of each individual Y-family member [Boudsocq 2004]
Variants in Saccharolobus solfataricus: N188W (kcat/Km for dCTP is 2.9fold compared to kcat/Km of wild-type enzyme) [Beckman 2008]; T239W (kcat/Km for dCTP is 3.6fold compared to kcat/Km of wild-type enzyme) [Beckman 2008]; N249Y (exhibits increased catalytic activity when compared to the wild-type enzyme, the mutation decreases the affinity for NAD(H) cofactor) [Kirouac 2011]; Y12A (active-site mutation Y12A in Dpo4, causes both a dramatic loss of ribonucleotide discrimination and a decrease in nucleotide incorporation efficiency) [Kirouac 2011]
Subunits in Saccharolobus solfataricus: Dpo4 has a spacious, highly solvent-accessible active-site region, schematic and molecular surface representations of Dpo4 ternary structure, comparison to the high-fidelity DNA polymerase Bacillus fragment, overview [Broyde 2008]; x * 101224, calculated from sequence [Pisani 1992]; x * 40189, calculated from sequence [Boudsocq 2001]; monomer (1 * 100000) [Pisani 1996]; investigation of the structure of the recombinant enzyme in the free and DNA-bound states by limited proteolysis experiments and fluorescence quenching measurements [Pisani 1996]; oligomer (the enzyme can form a oligomeric complex on DNA) [Lin 2012]; monomer [Elie 1988]; solution-phase NMR study, assignments for the backbone nitrogen, carbon, and amide proton NMR signals of the catalytic core of the enzyme consisting of the finger, palm, and thumb domains [Ma 2010]; monomer (1 * 100000, likely it is cleaved by the action of endogenous proteases during the purification procedure. As a consequence of that, two proteolytic fragments of about 50 and 40 kDa, in addition to the intact 100-kDa molecular species, can be detected upon SDS-PAGE) [Pisani 1994]; trimer (the enzyme is able to physically associate with itself to form a trimer. This complex is stabilized in the presence of DNA. Initially a single DNA polymerase binds to DNA followed by the cooperative binding of two additional molecules of the polymerase at higher concentrations of the enzyme. These are specific polymerase-polymerase interactions and not just separate binding events along DNA. The presence of a trimeric DNA polymerase complex that is able to synthesize long DNA strands more efficiently than the monomeric form) [Mikheikin 2009]
Molecular weight in Saccharolobus solfataricus: 110000 Da (gel filtration, glycerol gradient centrifugation) [Pisani 1998, Rella 1990]; 101224 Da (x * 101224, calculated from sequence) [Pisani 1992]; 40189 Da (x * 40189, calculated from sequence) [Boudsocq 2001]; 100000 Da (1 * 100000) [Pisani 1996]; 100000 Da (1 * 100000, likely it is cleaved by the action of endogenous proteases during the purification procedure. As a consequence of that, two proteolytic fragments of about 50 and 40 kDa, in addition to the intact 100-kDa molecular species, can be detected upon SDS-PAGE) [Pisani 1994]; 110000 Da (monomer, gel filtration) [Mikheikin 2009]
pH optimum in Saccharolobus solfataricus: 7.8 (assay at) [Wang 2008a, DeCarlo 2008, Zang 2006b, Stover 2006, Christov 2009]; 7.5 (assay at) [Fiala 2008, Fiala 2004a, Cramer 2005, Ketkar 2012, Gowda 2012, Cho 2013, Choi 2011, Lu 2010]; 7-8.5 (maximal activity is observed with 20 mM Tris between pH 7 and 8.5) [Bauer 2012]; 7.7 [Rella 1990]; 7.5 [Fiala 2004b]; 7.4 (assay at) [Stornetta 2013]
pH range in Saccharolobus solfataricus: 7-9 (pH 7.0: about 50% of maximal activity, pH 9.0: about 60% of maximal activity) [Fiala 2004b]
Temperature optimum in Saccharolobus solfataricus: 75 °C [Pisani 1998]; 37 °C (assay at) [Wang 2008a, DeCarlo 2008, Fiala 2008, Fiala 2004a, Zang 2006b, Ketkar 2012, Stover 2006, Christov 2009, Cho 2013, Stornetta 2013, Choi 2011, Lu 2010, Xu 2015]; 65 °C (polymerization activity) [Bauer 2012]; 70 °C (the replication fidelity of the enzyme is about three times as high at 70°C as at 55°C) [Zhang 2010a]; 25 °C (assay at) [Cramer 2005]; 37-95 °C (high activity in the temperature range) [Boudsocq 2001]; 70 °C [Elie 1988]; 50 °C [Choi 2011]; 60 °C [Choi 2011]
Temperature range in Saccharolobus solfataricus: 2-80 °C (the incorporation rate for correct nucleotides increases by 18900fold from 2°C to 56°C, the fidelity of Dpo4 at 80°C is similar to that determined at 56°C) [Fiala 2008]; 25-60 °C (the catalytic activities of DNA polymerase Dpo2 gradually increases from 25 to 50°C but abruptly decreases at 60°C, at which it is only20% of the activity at 50°C (and even lower than the activities at 37°C) and is abolished at 70 °C) [Choi 2011]; 25-60 °C (the catalytic activity of DNA polymerase Dpo3 gradually increases from 25 to 50°C but abruptly decreases at 60°C, at which it is 20% of the activity at 50°C (and even lower than the activity at 37°C) and is abolished at 70°C) [Choi 2011]; 25-70 °C (activities of DNA polymerase Dpo1 gradually increases from 25 to 60°C and is substantial even at 70°C, with40% of the activity at 60°C) [Choi 2011]; 25-70 °C (activity of DNA polymerase Dpo4 gradually increases from 25 to 60°C and is substantial even at 70°C, with60% of the activity at 60°C) [Choi 2011]
pI in Saccharolobus solfataricus: 9.1 (calculated from sequence) [Boudsocq 2001, Boudsocq 2004]
Thermal stability in Saccharolobus solfataricus: 65-70 °C (stable for several hours) [Pisani 1998]; 85 °C (50% loss of activity after 35 min) [Pisani 1998]; 90 °C (50% loss of activity after 6 min) [Pisani 1998]; 70 °C (preincubation at 70°C for 55 min minimally reduces polymerase activity) [Bauer 2012]; 94 °C (estimated melting temperature is avove 94°C, which is increased slightly in the presence of DNA) [Bauer 2012]; 85 °C (5 min, enzyme is not denatured after heating of crude cell lysate) [Boudsocq 2001]; 80 °C (thermostable up to) [Elie 1988]; wild-type enzyme exhibits a three-state cooperative unfolding profile, with an unfolding intermediate existing between the native and denatured states. The native state of wild-type Dpo4 persists from 26 to 87.5°C, and the unfolding intermediate is observed between 92 and 96.5 °C. Starting at 110 °C, the molar ellipticity approaches its highest value and does not change significantly in the temperature range of 110°C to 119°C. The Little Finger domain of the enzyme, which is only found in the Y-family DNA polymerases, is more thermostable than the polymerase core. The enzyme exhibits a three-state cooperative unfolding profile with an unfolding intermediate. The linker region between the Little Finger and Thumb domains of Dpo4 is a source of structural instability. Through site-directed mutagenesis, the interactions between the residues in the linker region and the Palm domain are identified to play a critical role in the formation of the unfolding intermediate. The secondary structure of Dpo4 is not altered when the temperature is increased from 26 to 87.5°C [Sherrer 2012a]; 88 °C (Tm-value of mutant enzyme E100A/E235A/R240A: 88.3°C) [Sherrer 2012a]; 89 °C (Tm-value of mutant enzyme E100A: 88.9°C. Tm-value of mutant enzyme E100A/K148A: 89.4°C) [Sherrer 2012a]; 90 °C (Tm-value of mutant enzyme E235A/R240A or mutant enzyme K148A/E235A/R240A: 90.3°C. Tm-value of mutant enzyme E100A/K148A/E235A/R240A: 90.0°C) [Sherrer 2012a]; 93 °C (Tm-value of mutant enzyme K148A: 92.8°C) [Sherrer 2012a]; 97 °C (Tm-value of mutant enzyme R240A: 96.5°C) [Sherrer 2012a]; 98 °C (Tm-value of mutant enzyme P236A: 97.4°C) [Sherrer 2012a]; 100 °C (Tm-value of wild-type enzyme: 99.6°C) [Sherrer 2012a]; DNA polymerase Dpo2 and Dpo3 are more thermolabile than Dpo1 and Dpo4 [Choi 2011]; 60 °C (50 mM potassium HEPES buffer (pH 7.5) without any stabilizing agents. Activities of DNA polymerase Dpo2 and Dpo3 abruptly decrease to 5% of control activity following heat preincubation for only 5 and 10 min, respectively, and are completely abolished after 20 min of heat preincubation. Activities of DNA polymerase Dpo1 and Dpo4 are86% and 20% of control activity, respectively, even after 40 min of heat preincubation) [Choi 2011]
Thermal stability in Saccharolobus solfataricus: 60 °C (50 mM potassium HEPES buffer (pH 7.5) without any stabilizing agents. Activity of DNA polymerase Dpo1 is86% of control activity, respectively, even after 40 min of heat preincubation) [Choi 2011]; 60 °C (50 mM potassium HEPES buffer (pH 7.5) without any stabilizing agents. Activity of DNA polymerase Dpo3 abruptly decreases to 5% of control activity following heat preincubation for only 5 and 10 min, respectively, and is completely abolished after 20 min of heat preincubation) [Choi 2011]; 60 °C (50 mM potassium HEPES buffer (pH 7.5) without any stabilizing agents. Activity of DNA polymerase Dpo4 is 20% of control activity even after 40 min of heat preincubation) [Choi 2011]
Crystal structure in Saccharolobus solfataricus: sitting drop vapor diffusion method, crystallization of Dpo4/DNA complexes. Crystal structures reveal wobble pairing between C and O6-BzG [Eoff 2007a]; ternary polymerase-DNA-dNTP, dGTP and/or dATP, complexes for three template-primer DNA sequences, 18-mer-primer 13-mer sequences containing 1,N2-propanodeoxyguanosine, with bound Ca2+, X-ray diffraction structure determination and analysis at 2.4-2.7 A resolution, modelling [Wang 2008a]; Dpo4 in complex with DNA duplex containing N2,N2-dimethyl-substituted guanine-modified template, sitting drop vapor diffusion method, using 10-15% polyethylene glycol 3350 (w/v), 30 mM NaCl, 100 mM MgCl2, and 3% glycerol (v/v) [Zhang 2009b]; sitting drop, vapor-diffusion method with the reservoir solution containing 1015% polyethylene glycol 3350 (w/v), 30 mm NaCl, 100 mm MgCl2, and 3% glycerol (v/v). One crystal structure of Dpo4 with a primer having a 3'-terminal dideoxycytosine opposite template N2,N2-dimethylguanine in a post-insertion position shows dideoxycytosine folded back into the minor groove, as a catalytically incompetent complex. A second crystal has two unique orientations for the primer terminal dideoxycytosine as follows: (I) flipped into the minor groove and (II) a long pairing with N2,N2-dimethylguanine in which one hydrogen bond exists between the O-2 atom of dideoxycytosine and the N-1 atom of N2,N2-dimethylguanine, with a second water-mediated hydrogen bond between the N-3 atom of dideoxycytosine and the O-6 atom of N2,N2-dimethylguanine. A crystal structure of Dpo4 with dTTP opposite template N2,N2-dimethylguanine reveals a wobble orientation [Zhang 2009b]; determination of crystal structures of a binary Mg2+-form Dpo4DNA complex with 1,N2-etheno-dG in the template strand as well as of ternary Mg2+-form Dpo4DNAdCTP/dGTP complexes with 8-oxoG in the template strand. Crystals are grown using the sitting-drop vapor-diffusion method by mixing equal amounts of Dpo4DNA complex solution and of a reservoir solution containing 1220% polyethylene glycol 3350, 0.2 M ammonium acetate, 0.1 M magnesium acetate and 20 mMTris pH 7.5 [Irimia 2010]; crystal data and refinement parameters for the ternary (protein/DNA/GTP) complexes of Dpo4, The complexes are crystallized by sitting-drop vapor diffusion [Eoff 2009b]; crystallization of an enzyme:DNA complex, sitting drop vapor diffusion method by mixing 0.001 mL of complex with 0.001 mL of a solution containing 50 mM Tris-HCl (pH 7.4 at 25°C) buffer, 12-20% polyethylene glycol 3350 (w/v), 100 mM Ca(OAc)2, and 2.5% glycerol (v/v) [Banerjee 2012]
Crystal structure in Saccharolobus solfataricus: sitting drop vapor diffusion method, crystallization of Dpo4/(6S,8R,11S)-trans-4-hydroxynonenal-dGuo modified 18-mer template primer DNA complexes [Banerjee 2012]; crystals are grown using the sitting drop vapor diffusion method (pH 7.4 , 25°C). The Dpo4 polymerase is cocrystallized with the aflatoxin B1-formamidopyrimidine-modified template and the structure is determined at 3.0 A resolution. The structures of the ternary complexes are determined at 2.9 and 2.7 A resolutions for the dATP and dTTP complexes, respectively [Banerjee 2011]; hanging-drop vapor diffusion method at 20°C [Zang 2005]; crystal structures of Dpo4 complexes with oligonucleotides are solved with C, A, and G nucleoside triphosphates placed opposite 8-oxoG [Zang 2006b]; crystallization of enzyme-DNA complexes [Eoff 2007b]; crystallization of mutant enzymes R332A and R332E in complex with DNA and dGTP (R332E(8-oxoG:A), R332E(8-oxoG:C), R332A(8-oxoG:A) and R332A(8-oxoG:C)). The R332E(8-oxoG:C) structure is crystallized by the hanging drop vapor diffusion technique, using a mixture of 14% polyethylene glycol 4000 (w/v), 0.1 M calcium acetate, and 20 mM HEPES (pH 7.3) as reservoir [Eoff 2007c]; crystal structures of Dpo4 in complex with DNA duplexes containing the 2,4-difluorotoluene analog. The structures provide insight into the discrimination by Dpo4 between dATP and dGTP opposite 2,4-difluorotoluene and its inability to extend beyond a G:2,4-difluorotoluene pair [Irimia 2007]; the enzyme is mixed with DNA (1:1.2 molar ratio) in 20 mM Tris-HCl buffer (pH 8.0, 25 °C) containing 60 mM NaCl, 4% glycerol (v/v), and 5 mM 2-mercaptoethanol and then placed on ice for 1 h prior to incubation with 5 mM MgCl2 and 1 mM dGTP. Crystals are grown using the sitting drop/vapor-diffusion method with the reservoir solution containing 20 mM Tris-HCl (pH 8.0 at 25 °C), 15% polyethylene glycol 3350 (w/v), 60 mM NaCl, 5 mM MgCl2, and 4% glycerol (v/v). Two crystal structures of Dpo4 with a template N2-NaphG (in a post-insertion register opposite a 3-terminal C in the primer) are solved. One shows N2-NaphG in a syn conformation, with the naphthyl group located between the template and the Dpo4 little finger domain. The Hoogsteen face is within hydrogen bonding distance of the N4 atoms of the cytosine opposite N2-NaphG and the cytosine at the 2 position. The second structure shows N2-NaphG in an anti conformation with the primer terminus largely disordered [Zhang 2009e]
Crystal structure in Saccharolobus solfataricus: 2.3 A resolution crystal structure of a catalytic fragment [Zhou 2001]; 2.8 A resolution crystal structure [Silvian 2001]; X-ray structure, 2.4 A resolution [Savino 2004]; hanging-drop vapour-diffusion method at 21°C using ammonium sulfate as precipitant. The crystals belong to the monoclinic space group C2 with cell dimensions a = 187.4, b = 68.5, c = 125.8 A and beta = 107.8 degrees and diffract up to 2.7 A resolution [Nastopoulos 1998]; hanging-drop vapour-diffusion method at 21°C using ammonium sulfate as precipitant. The crystals belong to the monoclinic space group C2 with cell dimensions a = 187.4, b = 68.5, c = 125.8 A and beta = 107.8 degrees and diffract up to 2.7 A resolution on a rotating-anode X-ray source [Nastopoulos 1998]; crystal structure of Dpo4 in complex with North-methanocarba-dATP opposite dT [Ketkar 2012]; hanging drop method, crystals of the enzyme in complexes with DNA (the binary complex) in the presence or absence of an incoming nucleotide are analyzed by Raman microscopy. 13C- and 15N-labeled d*CTP, or unlabeled dCTP, are soaked into the binary crystals with G as the templating base. In the presence of the catalytic metal ions, Mg2+ and Mn2+, nucleotide incorporation is detected by the disappearance of the triphosphate band of dCTP and the retention of *C modes in the crystal following soaking out of noncovalently bound C(or *C)TP. The addition of the second coded base, thymine, is observed by adding cognate dTTP to the crystal following a single d*CTP addition. Adding these two bases caused visible damage to the crystal that is possibly caused by protein and/or DNA conformational change within the crystal. When d*CTP is soaked into the Dpo4 crystal in the absence of Mn2+ or Mg2+, the primer extension reaction does not occur. Instead, a ternary protein/template/d*CTP complex is formed [Espinoza-Herrera 2013]; hanging-drop vapor diffusion method at 20°C, crystal structures of the enzyme in ternary complexes with DNA and an incoming nucleotide, either correct or incorrect, solved at 1.7 A and 2.1 A resolution, respectively [Ling 2001]; ternary enzyme/DNA/dNTP complexes [Shanmugam 2013]; three crystal structures of a the enzyme in complex with Pt-GG DNA (1,2-intrastrand covalent linkage, cis-Pt-1,2-d(GpG)) at 2.9, 1.9, and 2.0 A resolution, respectively. The crystallographic snapshots show three stages of lesion bypass: the nucleotide insertions opposite the 3'G (first insertion) and 5'G (second insertion) of Pt-GG, and the primer extension beyond the lesion site [Wong 2010]
Crystal structure in Saccharolobus solfataricus: crystals are grown at room temperature by hanging drop vapor diffusion [Wu 2011]; crystal structure of ternary complex Dpo4/blunt-end DNA/dATP, crystals are produced by the hanging-drop method at 20°C [Fiala 2007c]; crystal forms for the N249Y mutant enzyme are obtained at 22°C by the microbatch method [Kirouac 2011]; crystals are generated by the vapour diffusion in hanging drops. Crystal structure of the full-length enzyme Dpo4 in complex with heterodimeric sliding clamp PCNA1ΒPCNA2 at 2.05 A resolution. Two hinges render the multidomain polymerase flexible conformations and orientations relative to PCNA. The enzyme binds specifically to PCNA1 on the conserved ligand binding site [Xing 2008]; the structure of the enzyme bound to G*T-mispaired primer template in the presence of an incoming nucleotide is solved. As a control the structure of the enzyme bound to a matched A-T base pair at the primer terminus is also determined. The structures offer a basis for the low efficiency of the enzyme in extending a G*T mispair: a reverse wobble that deflects the primer 3'-OH away from the incoming nucleotide [Trincao 2004]; bypass crystal structures of Dpo4:DNA(S-cdG):dCTP (error-free) and Dpo4:DNA(S-cdG):dTTP (error-prone) are catalytically incompetent. In Dpo4:DNA(S-cdG):dTTP structure, S-cdG induces a loop structure and causes an unusual 5'-template base clustering at the active site, providing the first structural evidence for the previously suggested template loop structure that can be induced by a cyclopurine lesion [Xu 2015]; sitting drop vapor diffusion method, the crystal structure of DNA polymerase complexed with mirror (DNADpo4/l-DNA complex) reveals a dimer formed by the little finger domain that provides a binding site for l-DNA [An 2020]

References:
[Pisani 1998] Pisani, F.M.; De Felice, M.; Manco, G.; Rossi, M. Domain organization and biochemical features of Sulfolobus solfataricus DNA polymerase (1998), Extremophiles, 2, 171-177.
[Eoff 2007a] Eoff, R.L.; Angel, K.C.; Egli, M.; Guengerich, F.P. Molecular basis of selectivity of nucleoside triphosphate incorporation opposite O6-benzylguanine by Sulfolobus solfataricus DNA polymerase Dpo4: steady-state and pre-steady-state kinetics and X-ray crystallography of correct and incorrect pairing (2007), J. Biol. Chem., 282, 13573-13584.
[Wang 2008a] Wang, Y.; Musser, S.K.; Saleh, S.; Marnett, L.J.; Egli, M.; Stone, M.P. Insertion of dNTPs opposite the 1,N2-propanodeoxyguanosine adduct by Sulfolobus solfataricus P2 DNA polymerase IV (2008), Biochemistry, 47, 7322-7334.
[DeCarlo 2008] DeCarlo, L.; Gowda, A.S.; Suo, Z.; Spratt, T.E. Formation of purine-purine mispairs by Sulfolobus solfataricus DNA polymerase IV (2008), Biochemistry, 47, 8157-8164.
[Fiala 2008] Fiala, K.A.; Sherrer, S.M.; Brown, J.A.; Suo, Z. Mechanistic consequences of temperature on DNA polymerization catalyzed by a Y-family DNA polymerase (2008), Nucleic Acids Res., 36, 1990-2001.
[Broyde 2008] Broyde, S.; Wang, L.; Rechkoblit, O.; Geacintov, N.E.; Patel, D.J. Lesion processing: high-fidelity versus lesion-bypass DNA polymerases (2008), Trends Biochem. Sci., 33, 209-219.
[Zhang 2009b] Zhang, H.; Eoff, R.L.; Kozekov, I.D.; Rizzo, C.J.; Egli, M.; Guengerich, F.P. Structure-function relationships in miscoding by Sulfolobus solfataricus DNA polymerase Dpo4: guanine N2,N2-dimethyl substitution produces inactive and miscoding polymerase complexes (2009), J. Biol. Chem., 284, 17687-17699.
[Irimia 2010] Irimia, A.; Loukachevitch, L.V.; Eoff, R.L.; Guengerich, F.P.; Egli, M. Metal-ion dependence of the active-site conformation of the translesion DNA polymerase Dpo4 from Sulfolobus solfataricus (2010), Acta Crystallogr. Sect. F, 66, 1013-1018.
[Fiala 2004a] Fiala, K.A.; Suo, Z. Mechanism of DNA polymerization catalyzed by Sulfolobus solfataricus P2 DNA polymerase IV (2004), Biochemistry, 43, 2116-2125.
[Eoff 2009b] Eoff, R.L.; Stafford, J.B.; Szekely, J.; Rizzo, C.J.; Egli, M.; Guengerich, F.P.; Marnett, L.J. Structural and functional analysis of Sulfolobus solfataricus Y-family DNA polymerase Dpo4-catalyzed bypass of the malondialdehyde-deoxyguanosine adduct (2009), Biochemistry, 48, 7079-7088.
[Bauer 2012] Bauer, R.J.; Begley, M.T.; Trakselis, M.A. Kinetics and fidelity of polymerization by DNA polymerase III from Sulfolobus solfataricus (2012), Biochemistry, 51, 1996-2007.
[Banerjee 2012] Banerjee, S.; Christov, P.P.; Kozekova, A.; Rizzo, C.J.; Egli, M.; Stone, M.P. Replication bypass of the trans-4-hydroxynonenal-derived (6S,8R,11S)-1,N(2)-deoxyguanosine DNA adduct by the Sulfolobus solfataricus DNA polymerase IV (2012), Chem. Res. Toxicol., 25, 422-435.
[Zhang 2010a] Zhang, L.; Lou, H.; Guo, L.; Zhan, Z.; Duan, Z.; Guo, X.; Huang, L. Accurate DNA synthesis by Sulfolobus solfataricus DNA polymerase B1 at high temperature (2010), Extremophiles, 14, 107-117.
[Rella 1990] Rella, R.; Raia, C.A.; Pisani, F.M.; DAuria, S.; Nucci, R.; Gambacorta, A.; De Rosa, M.; Rossi, M. Purification and properties of a thermophilic and thermostable DNA polymerase from the archaebacterium Sulfolobus solfataricus (1990), Ital. J. Biochem., 39, 83-99.
[Banerjee 2011] Banerjee, S.; Brown, K.L.; Egli, M.; Stone, M.P. Bypass of aflatoxin B1 adducts by the Sulfolobus solfataricus DNA polymerase IV (2011), J. Am. Chem. Soc., 133, 12556-12568.
[Zang 2005] Zang, H.; Goodenough, A.K.; Choi, J.Y.; Irimia, A.; Loukachevitch, L.V.; Kozekov, I.D.; Angel, K.C.; Rizzo, C.J.; Egli, M.; Guengerich, F.P. DNA adduct bypass polymerization by Sulfolobus solfataricus DNA polymerase Dpo4: analysis and crystal structures of multiple base pair substitution and frameshift products with the adduct 1,N2-ethenoguanine (2005), J. Biol. Chem., 280, 29750-29764.
[Cramer 2005] Cramer, J.; Restle, T. Pre-steady-state kinetic characterization of the DinB homologue DNA polymerase of Sulfolobus solfataricus (2005), J. Biol. Chem., 280, 40552-40558.
[Zang 2006b] Zang, H.; Irimia, A.; Choi, J.Y.; Angel, K.C.; Loukachevitch, L.V.; Egli, M.; Guengerich, F.P. Efficient and high fidelity incorporation of dCTP opposite 7,8-dihydro-8-oxodeoxyguanosine by Sulfolobus solfataricus DNA polymerase Dpo4 (2006), J. Biol. Chem., 281, 2358-2372.
[Eoff 2007b] Eoff, R.L.; Irimia, A.; Egli, M.; Guengerich, F.P. Sulfolobus solfataricus DNA polymerase Dpo4 is partially inhibited by "wobble" pairing between O6-methylguanine and cytosine, but accurate bypass is preferred (2007), J. Biol. Chem., 282, 1456-1467.
[Eoff 2007c] Eoff, R.L.; Irimia, A.; Angel, K.C.; Egli, M.; Guengerich, F.P. Hydrogen bonding of 7,8-dihydro-8-oxodeoxyguanosine with a charged residue in the little finger domain determines miscoding events in Sulfolobus solfataricus DNA polymerase Dpo4 (2007), J. Biol. Chem., 282, 19831-19843.
[Irimia 2007] Irimia, A.; Eoff, R.L.; Pallan, P.S.; Guengerich, F.P.; Egli, M. Structure and activity of Y-class DNA polymerase DPO4 from Sulfolobus solfataricus with templates containing the hydrophobic thymine analog 2,4-difluorotoluene (2007), J. Biol. Chem., 282, 36421-36433.
[Zhang 2009d] Zhang, H.; Beckman, J.W.; Guengerich, F.P. Frameshift deletion by Sulfolobus solfataricus P2 DNA polymerase Dpo4 T239W is selective for purines and involves normal conformational change followed by slow phosphodiester bond formation (2009), J. Biol. Chem., 284, 35144-35153.
[Zhang 2009e] Zhang, H.; Eoff, R.L.; Kozekov, I.D.; Rizzo, C.J.; Egli, M.; Guengerich, F.P. Versatility of Y-family Sulfolobus solfataricus DNA polymerase Dpo4 in translesion synthesis past bulky N2-alkylguanine adducts (2009), J. Biol. Chem., 284, 3563-3576.
[Zhang 2010b] Zhang, H.; Guengerich, F.P. Effect of N2-guanyl modifications on early steps in catalysis of polymerization by Sulfolobus solfataricus P2 DNA polymerase Dpo4 T239W (2010), J. Mol. Biol., 395, 1007-1018.
[Zhou 2001] Zhou, B.L.; Pata, J.D.; Steitz, T.A. Crystal structure of a DinB lesion bypass DNA polymerase catalytic fragment reveals a classic polymerase catalytic domain (2001), Mol. Cell., 8, 427-437.
[Silvian 2001] Silvian, L.F.; Toth, E.A.; Pham, P.; Goodman, M.F.; Ellenberger, T. Crystal structure of a DinB family error-prone DNA polymerase from Sulfolobus solfataricus (2001), Nat. Struct. Biol., 8, 984-989.
[Pisani 1992] Pisani, F.M.; De Martino, C.; Rossi, M. A DNA polymerase from the archaeon Sulfolobus solfataricus shows sequence similarity to family B DNA polymerases (1992), Nucleic Acids Res., 20, 2711-2716.
[Boudsocq 2001] Boudsocq, F.; Iwai, S.; Hanaoka, F.; Woodgate, R. Sulfolobus solfataricus P2 DNA polymerase IV (Dpo4): an archaeal DinB-like DNA polymerase with lesion-bypass properties akin to eukaryotic poleta (2001), Nucleic Acids Res., 29, 4607-4616.
[DeLucia 2003] DeLucia, A.M.; Grindley, N.D.; Joyce, C.M. An error-prone family Y DNA polymerase (DinB homolog from Sulfolobus solfataricus) uses a steric gate residue for discrimination against ribonucleotides (2003), Nucleic Acids Res., 31, 4129-4137.
[Savino 2004] Savino, C.; Federici, L.; Johnson, K.A.; Vallone, B.; Nastopoulos, V.; Rossi, M.; Pisani, F.M.; Tsernoglou, D. Insights into DNA replication: the crystal structure of DNA polymerase B1 from the archaeon Sulfolobus solfataricus (2004), Structure, 12, 2001-2008.
[Nastopoulos 1998] Nastopoulos, V.; Pisani, F.M.; Savino, C.; Federici, L.; Rossi, M.; Tsernoglou, D. Crystallization and preliminary X-ray diffraction studies of DNA polymerase from the thermophilic archaeon Sulfolobus solfataricus (1998), Acta Crystallogr. Sect. D, 54, 1002-1004.
[Pisani 1996] Pisani, F.M.; Manco, G.; Carratore, V.; Rossi, M. Domain organization and DNA-induced conformational changes of an archaeal family B DNA polymerase (1996), Biochemistry, 35, 9158-9166.
[Fiala 2004b] Fiala, K.A.; Suo, Z. Pre-steady-state kinetic studies of the fidelity of Sulfolobus solfataricus P2 DNA polymerase IV (2004), Biochemistry, 43, 2106-2115.
[Lin 2012] Lin, H.K.; Chase, S.F.; Laue, T.M.; Jen-Jacobson, L.; Trakselis, M.A. Differential temperature-dependent multimeric assemblies of replication and repair polymerases on DNA increase processivity (2012), Biochemistry, 51, 7367-7382.
[Ketkar 2012] Ketkar, A.; Zafar, M.K.; Banerjee, S.; Marquez, V.E.; Egli, M.; Eoff, R.L. Differential furanose selection in the active sites of archaeal DNA polymerases probed by fixed-conformation nucleotide analogues (2012), Biochemistry, 51, 9234-9244.
[Espinoza-Herrera 2013] Espinoza-Herrera, S.J.; Gaur, V.; Suo, Z.; Carey, P.R. Following DNA chain extension and protein conformational changes in crystals of a Y-Family DNA polymerase via Raman crystallography (2013), Biochemistry, 52, 4881.
[Elie 1988] Elie, C.; Salhi, S.; Rossignol, J.M.; Forterre, P.; De Recondo, A.M. A DNA polymerase from a thermoacidophilic archaebacterium: evolutionary and technological interests (1988), Biochim. Biophys. Acta, 951, 261-267.
[Ma 2010] Ma, D.; Fowler, J.D.; Yuan, C.; Suo, Z. Backbone assignment of the catalytic core of a Y-family DNA polymerase (2010), Biomol. NMR Assign., 4, 207-209.
[Ling 2001] Ling, H.; Boudsocq, F.; Woodgate, R.; Yang, W. Crystal structure of a Y-family DNA polymerase in action: a mechanism for error-prone and lesion-bypass replication (2001), Cell, 107, 91-102.
[Stover 2006] Stover, J.S.; Chowdhury, G.; Zang, H.; Guengerich, F.P.; Rizzo, C.J. Translesion synthesis past the C8- and N2-deoxyguanosine adducts of the dietary mutagen 2-amino-3-methylimidazo[4,5-f]quinoline in the NarI recognition sequence by prokaryotic DNA polymerases (2006), Chem. Res. Toxicol., 19, 1506-1517.
[Christov 2009] Christov, P.P.; Angel, K.C.; Guengerich, F.P.; Rizzo, C.J. Replication past the N5-methyl-formamidopyrimidine lesion of deoxyguanosine by DNA polymerases and an improved procedure for sequence analysis of in vitro bypass products by mass spectrometry (2009), Chem. Res. Toxicol., 22, 1086-1095.
[Gowda 2012] Gowda, A.S.; Krishnegowda, G.; Suo, Z.; Amin, S.; Spratt, T.E. Low fidelity bypass of O(2)-(3-pyridyl)-4-oxobutylthymine, the most persistent bulky adduct produced by the tobacco specific nitrosamine 4-(methylnitrosamino)-1-(3-pyridyl)-1-butanone by model DNA polymerases (2012), Chem. Res. Toxicol., 25, 1195-1202.
[Sherrer 2012a] Sherrer, S.M.; Maxwell, B.A.; Pack, L.R.; Fiala, K.A.; Fowler, J.D.; Zhang, J.; Suo, Z. Identification of an unfolding intermediate for a DNA lesion bypass polymerase (2012), Chem. Res. Toxicol., 25, 1531-1540.
[Cho 2013] Cho, S.H.; Guengerich, F.P. Replication past the butadiene diepoxide-derived DNA adduct S-[4-(N(6)-deoxyadenosinyl)-2,3-dihydroxybutyl]glutathione by DNA polymerases (2013), Chem. Res. Toxicol., 26, 1005-1013.
[Shanmugam 2013] Shanmugam, G.; Minko, I.G.; Banerjee, S.; Christov, P.P.; Kozekov, I.D.; Rizzo, C.J.; Lloyd, R.S.; Egli, M.; Stone, M.P. Ring-opening of the gamma-OH-PdG adduct promotes error-free bypass by the Sulfolobus solfataricus DNA polymerase Dpo4 (2013), Chem. Res. Toxicol., 26, 1348-1360.
[Stornetta 2013] Stornetta, A.; Angelov, T.; Guengerich, F.P.; Sturla, S.J. Incorporation of nucleoside probes opposite O6-methylguanine by Sulfolobus solfataricus DNA polymerase Dpo4: importance of hydrogen bonding (2013), Chembiochem, 14, 1634-1639.
[Wong 2010] Wong, J.H.; Brown, J.A.; Suo, Z.; Blum, P.; Nohmi, T.; Ling, H. Structural insight into dynamic bypass of the major cisplatin-DNA adduct by Y-family polymerase Dpo4 (2010), EMBO J., 29, 2059-2069.
[Shimizu 2003] Shimizu, M.; Gruz, P.; Kamiya, H.; Kim, S.R.; Pisani, F.M.; Masutani, C.; Kanke, Y.; Harashima, H.; Hanaoka, F.; Nohmi, T. Erroneous incorporation of oxidized DNA precursors by Y-family DNA polymerases (2003), EMBO Rep., 4, 269-273.
[Wu 2011] Wu, Y.; Wilson, R.C.; Pata, J.D. The Y-family DNA polymerase Dpo4 uses a template slippage mechanism to create single-base deletions (2011), J. Bacteriol., 193, 2630-2636.
[Pisani 1994] Pisani, F.M., Rossi M. Evidence that an archaeal alpha-like DNA polymerase has a modular organization of its associated catalytic activities (1994), J. Biol. Chem., 269, 7887-7992.
[Boudsocq 2004] Boudsocq, F.; Kokoska, R.J.; Plosky, B.S.; Vaisman, A.; Ling, H.; Kunkel, T.A.; Yang, W.; Woodgate, R. Investigating the role of the little finger domain of Y-family DNA polymerases in low fidelity synthesis and translesion replication (2004), J. Biol. Chem., 279, 32932-32940.
[Beckman 2008] Beckman, J.W.; Wang, Q.; Guengerich, F.P. Kinetic analysis of correct nucleotide insertion by a Y-family DNA polymerase reveals conformational changes both prior to and following phosphodiester bond formation as detected by tryptophan fluorescence (2008), J. Biol. Chem., 283, 36711-36723.
[Choi 2011] Choi, J.Y.; Eoff, R.L.; Pence, M.G.; Wang, J.; Martin, M.V.; Kim, E.J.; Folkmann, L.M.; Guengerich, F.P. Roles of the four DNA polymerases of the crenarchaeon Sulfolobus solfataricus and accessory proteins in DNA replication (2011), J. Biol. Chem., 286, 31180-31193.
[Fiala 2007c] Fiala, K.A.; Brown, J.A.; Ling, H.; Kshetry, A.K.; Zhang, J.; Taylor, J.S.; Yang, W.; Suo, Z. Mechanism of template-independent nucleotide incorporation catalyzed by a template-dependent DNA polymerase (2007), J. Mol. Biol., 365, 590-602.
[Kirouac 2011] Kirouac, K.N.; Suo, Z.; Ling, H. Structural mechanism of ribonucleotide discrimination by a Y-family DNA polymerase (2011), J. Mol. Biol., 407, 382-390.
[Xing 2008] Xing, G.; Kirouac, K.; Shin, Y.J.; Bell, S.D.; Ling, H. Structural insight into recruitment of translesion DNA polymerase Dpo4 to sliding clamp PCNA (2008), Mol. Microbiol., 71, 678-691.
[Trincao 2004] Trincao, J.; Johnson, R.E.; Wolfle, W.T.; Escalante, C.R.; Prakash, S.; Prakash, L.; Aggarwal, A.K. Dpo4 is hindered in extending a G.T mismatch by a reverse wobble (2004), Nat. Struct. Mol. Biol., 11, 457-462.
[Mikheikin 2009] Mikheikin, A.L.; Lin, H.K.; Mehta, P.; Jen-Jacobson, L.; Trakselis, M.A. A trimeric DNA polymerase complex increases the native replication processivity (2009), Nucleic Acids Res., 37, 7194-7205.
[Lu 2010] Lu, H.; Krueger, A.T.; Gao, J.; Liu, H.; Kool, E.T. Toward a designed genetic system with biochemical function: polymerase synthesis of single and multiple size-expanded DNA base pairs (2010), Org. Biomol. Chem., 8, 2704-2710.
[Xu 2015] Xu, W.; Ouellette, A.M.; Wawrzak, Z.; Shriver, S.; Anderson, S.M.; Zhao, L. Kinetic and structural mechanisms of (5'S)-8,5'-cyclo-2'-deoxyguanosine-induced DNA replication stalling (2015), Biochemistry, 54, 639-651.
[An 2020] An, J.; Choi, J.; Hwang, D.; Park, J.; Pemble, C.W.; Duong, T.H.M.; Kim, K.R.; Ahn, H.; Chung, H.S.; Ahn, D.R. The crystal structure of a natural DNA polymerase complexed with mirror DNA (2020), Chem. Commun. (Camb.), 56, 2186-2189 .